Pathway figure: Monoclonal antibodies: types and mechanisms of action
Paper: Monoclonal Antibodies to Treat Multiple Myeloma: A Dream Come True. Mattia D’Agostino, et al. Int J Mol Sci. 2020 Nov;21(21):8192. PMC7662679, F1
Text mining of the figure suggests these Homo sapiens genes: SCFV, CD80, CD86

Caption: Monoclonal antibodies: types and mechanisms of action. (a) Naked monoclonal antibody (mAb). Antibody-dependent cellular cytotoxicity (ADCC): natural killer cell (NK) binds to the Fc region via the Fc-receptor and releases lytic factors such as perforin and granzymes. Complement-dependent cytotoxicity (CDC): interaction between the Fc region and protein C1q activates the classic complement pathway that results in the formation of membrane attack complex (MAC) and cell lysis. Antibody-dependent phagocytosis (ADP): the binding of macrophages induces activation of phagocytosis. Direct effects: induction of apoptosis directly or through cross-linking; effects depending on specific antigen functions (e.g., inhibition of intracellular signaling, blocking of enzymatic functions). Checkpoint inhibitors: blockade of programmed cell death protein 1 (PD-1) or cytotoxic T-lymphocyte antigen 4 (CTLA-4) preventing immune response suppression. Immunomodulation: interaction of mAb with stroma cells, which inhibit T cell activation restoring the immune response against neoplastic cells. (b) Antibody–drug conjugate. Upon antibody binding to the target, a cytotoxic payload is released in the target cell. (c) Bispecific monoclonal antibodies. Ig-like: two binding sites with different specificity and an Fc region that binds to the Fc-receptor. Non-Ig-like: two different single-chain variable fragments (variable regions comprised only of the variable regions of the heavy and light chains). Bispecific monoclonal antibodies usually bind a tumor antigen and an immune effector antigen (e.g., CD3 on the T-cell surface), in order to activate the immune cells against the neoplastic cell. Abbreviations: +/++/+++, low/moderate/high; Fab, fragment antigen binding; FC, fragment crystallizable region; Treg, regulatory T cell; MDSC, myeloid-derived suppressor cell; NK, natural killer cell; ADCC, antibody-dependent cellular cytotoxicity; CDC, complement-dependent cytotoxicity; MAC, membrane attack complex; ADP, antibody-dependent phagocytosis; APC, antigen-presenting cell; ADCs, antibody–drug conjugates; BiAbs, bispecific antibodies; CTLA-4, cytotoxic T-lymphocyte antigen 4; PD-1, programmed cell death protein 1; PD-L1, programmed death ligand 1; di-scFv, bivalent single-chain variable fragment; scFv, single-chain variable fragment; CRS: cytokine release syndrome; Ig, immunoglobulin.
